Candidate Homo sapiens genes, from OCR of the figure and alias matching: CDC20, CDH1, ATM, MDM2

Caption: Signaling pathways corresponding to Tables and . Signaling pathways for: 3(a) the normal mammalian cell cycle (corresponding to Table ) and 3(b) a simplified pathway involving TP53 (corresponding to Table )
Paper: Incorporating biological prior knowledge for Bayesian learning via maximal knowledge-driven information priors. Shahin Boluki, et al. BMC Bioinformatics. 2017;18(Suppl 14):552. PMC5751802, Fig. 3
Pathway figure: Signaling pathways corresponding to Tables  and
